HSD3B2 (3 beta-hydroxysteroid dehydrogenase/Delta 5-->4-isomerase type 2, P26439), Homo sapiens
============================================================

Lipid metabolism enzyme curated in SwissLipids (SLP:000001296). Curated reactions: 4.

- NAD+ + pregnenolone => H+ + NADH + pregn-5-ene-3,20-dione [RHEA:43925]
- pregn-5-ene-3,20-dione => progesterone [RHEA:43929]
- 3beta-hydroxyandrost-5-en-17-one + NAD+ => NADH + androst-5-ene-3,17-dione + H+ [RHEA:43933]
- androst-5-ene-3,17-dione => androstenedione [RHEA:43937]